Protein ubiquitination in Mus musculus (Mouse) (part 12 of 12)

Class: Protein modification

Member: E3 ubiquitin-protein ligase ZNRF3, gene Znrf3, UniProt Q5SSZ7, EC 2.3.2.27
  S-ubiquitinyl-[E2 ubiquitin-conjugating enzyme]-L-cysteine + [acceptor protein]-L-lysine = [E2 ubiquitin-conjugating enzyme]-L-cysteine + N(6)-ubiquitinyl-[acceptor protein]-L-lysine.
  Regulation: Negatively regulated by R-spondin proteins such as RSPO1: interaction with RSPO1 induces the indirect association between ZNRF3 and LGR4, promoting membrane clearance of ZNRF3.
  Location: Cell membrane; Single-pass type I membrane protein
Member: E3 ubiquitin-protein ligase ZNRF4, gene Znrf4, UniProt Q9DAH2, EC 2.3.2.27
  S-ubiquitinyl-[E2 ubiquitin-conjugating enzyme]-L-cysteine + [acceptor protein]-L-lysine = [E2 ubiquitin-conjugating enzyme]-L-cysteine + N(6)-ubiquitinyl-[acceptor protein]-L-lysine.
  Location: Endoplasmic reticulum membrane; Single-pass type I membrane protein
  Evidence for the pathway: by similarity
Member: Zinc finger SWIM domain-containing protein 8, gene Zswim8, UniProt Q3UHH1
  Location: Cytoplasm, cytosol
  Function: Substrate recognition component of a SCF-like E3 ubiquitin-protein ligase complex that promotes target-directed microRNA degradation (TDMD), a process that mediates degradation of microRNAs (miRNAs) (PubMed:33184237, PubMed:37532519). The SCF-like E3 ubiquitin-protein ligase complex acts by catalyzing ubiquitination and subsequent degradation of AGO proteins (AGO1, AGO2, AGO3 and/or AGO4), thereby exposing miRNAs for degradation (By similarity). Specifically recognizes and binds AGO proteins when they are engaged with a TDMD target (By similarity). May also acts as a regulator of axon guidance: specifically recognizes misfolded ROBO3 and promotes its ubiquitination and subsequent degradation (By similarity). Plays an essential role for proper embryonic development of heart and lung (PubMed:37532519). Controls protein quality of DAB1, a key signal molecule for brain development, thus protecting its signaling strength. Mechanistically, recognizes intrinsically disordered regions of DAB1 and eliminates misfolded DAB1 that cannot be properly phosphorylated (PubMed:35989311).
  Evidence for the pathway: by similarity
